Curated chemical-gene interactions, Comparative Toxicogenomics Database
Organism: Homo sapiens

The compound results in increased expression of protein:
- HSP90B1, HSPA5 (PMID 19118525)

The compound results in increased cleavage of protein:
- PTGES3 (PMID 19118525)

Compound: 7-tosylcyclonovobiocic acid (MeSH C535076)
